Reaction: 3-oxotetradecanoyl-CoA (MNXM1103776) + CoA (MNXM727276) = acetyl-CoA (MNXM1104266) + Dodecanoyl CoA n C120CoA (MNXM164739)
Not balanced or not checked.
Compounds:
- 3-oxotetradecanoyl-CoA (MNXM1103776; chebi:62543), C35H56N7O18P3S, charge -4, SMILES CCCCCCCCCCCC(=O)CC(=O)SCCNC(=O)CCNC(=O)[C@H](O)C(C)(C)COP(=O)([O-])OP(=O)([O-])OC[C@H]1O[C@@H](N2C=NC3=C2N=CN=C3N)[C@H](O)[C@@H]1OP(=O)([O-])[O-]
- CoA (MNXM727276; chebi:57287), C21H32N7O16P3S, charge -4, SMILES CC(C)(COP(=O)([O-])OP(=O)([O-])OC[C@H]1O[C@@H](N2C=NC3=C2N=CN=C3N)[C@H](O)[C@@H]1OP(=O)([O-])[O-])[C@@H](O)C(=O)NCCC(=O)NCCS
- acetyl-CoA (MNXM1104266; chebi:57288), C23H34N7O17P3S, charge -4, SMILES CC(=O)SCCNC(=O)CCNC(=O)[C@H](O)C(C)(C)COP(=O)([O-])OP(=O)([O-])OC[C@H]1O[C@@H](N2C=NC3=C2N=CN=C3N)[C@H](O)[C@@H]1OP(=O)([O-])[O-]
- Dodecanoyl CoA n C120CoA (MNXM164739; biggM:ddcoa)

The same reaction in each source database:
- BiGG: 3-Oxotetradecanoyl-CoA + Coenzyme A = Acetyl-CoA + Dodecanoyl CoA  n C120CoA  C33H54N7O17P3S

Names: Acetyl CoA C acyltransferase dodecanoyl CoA

Source identifiers: BiGG ACACT6r_1
MetaNetX MNXR95202
